iECNA114_1301: chitin derivatives degradation
Organism: Escherichia coli NA114
1 reaction.
The model file names no subsystems; reactions are grouped by the subsystem or pathway that their identifiers have in BiGG, VMH, KEGG or MetaCyc, so a group may be only a fragment of its pathway.

Boundary reactions, extracellular space, closed by default: Chitobiose.